FOXB2 (forkhead box B2)
Homo sapiens, CollecTRI2

Regulator class: DNA-binding transcription factor
Content: signed links from curated resources and from text mining of abstracts (ExTRI2); counts in brackets are statements of an increase or a decrease

Activated targets (2):
- DDX5 (DEAD-box helicase 5): ExTRI2; PMID 31611391
- WNT7B (Wnt family member 7B): ExTRI2; PMID 31611391

Repressed targets (1):
- CTNNB1 (catenin beta 1): ExTRI2; PMID 31433897
